Biogenic Monoamines
Homo sapiens, Comparative Toxicogenomics Database, MeSH D015306

Interactions in context:
- 1-phenyl-2-(1-pyrrolidinyl)-1-pentanone inhibits the reaction [SLC6A2 protein results in increased import of Biogenic Monoamines analog] (PMID 28506818)
- 2-(3-methoxyphenyl)-2-(ethylamino)cyclohexanone inhibits the reaction [SLC6A2 protein results in increased import of Biogenic Monoamines analog] (PMID 28506818)
- 2-(4-bromo-2,5-dimethoxyphenyl)ethylamine inhibits the reaction [SLC6A2 protein results in increased import of Biogenic Monoamines analog] (PMID 28506818)
- 2-(4-bromo-2,5-dimethoxyphenyl)-N-((2-methoxyphenyl)methyl)ethanamine inhibits the reaction [SLC6A2 protein results in increased import of Biogenic Monoamines analog] (PMID 28506818)
- 2-(4-iodo-2,5-dimethoxyphenyl)-N-(2-methoxybenzyl)ethanamine inhibits the reaction [SLC6A2 protein results in increased import of Biogenic Monoamines analog] (PMID 28506818)
- 4-fluoroamphetamine inhibits the reaction [SLC6A2 protein results in increased import of Biogenic Monoamines analog] (PMID 28506818)
- 4-methoxymethamphetamine inhibits the reaction [SLC6A2 protein results in increased import of Biogenic Monoamines analog] (PMID 28506818)
- 5-(2-aminopropyl)benzofuran inhibits the reaction [SLC6A2 protein results in increased import of Biogenic Monoamines analog] (PMID 28506818)
- Amphetamine inhibits the reaction [SLC6A2 protein results in increased import of Biogenic Monoamines analog] (PMID 28506818)
- Cocaine inhibits the reaction [SLC6A2 protein results in increased import of Biogenic Monoamines analog] (PMID 28506818)
- Fluoxetine inhibits the reaction [SLC6A2 protein results in increased import of Biogenic Monoamines analog] (PMID 28506818)
- N-Methyl-3,4-methylenedioxyamphetamine inhibits the reaction [SLC6A2 protein results in increased import of Biogenic Monoamines analog] (PMID 28506818)
- SLC6A2 protein results in increased import of Biogenic Monoamines analog (PMID 28506818)
- 1-phenyl-2-(1-pyrrolidinyl)-1-pentanone inhibits the reaction [SLC6A3 protein results in increased import of Biogenic Monoamines analog] (PMID 28506818)
- 2-(3-methoxyphenyl)-2-(ethylamino)cyclohexanone inhibits the reaction [SLC6A3 protein results in increased import of Biogenic Monoamines analog] (PMID 28506818)
- 2-(4-bromo-2,5-dimethoxyphenyl)ethylamine inhibits the reaction [SLC6A3 protein results in increased import of Biogenic Monoamines analog] (PMID 28506818)
- 2-(4-bromo-2,5-dimethoxyphenyl)-N-((2-methoxyphenyl)methyl)ethanamine inhibits the reaction [SLC6A3 protein results in increased import of Biogenic Monoamines analog] (PMID 28506818)
- 2-(4-iodo-2,5-dimethoxyphenyl)-N-(2-methoxybenzyl)ethanamine inhibits the reaction [SLC6A3 protein results in increased import of Biogenic Monoamines analog] (PMID 28506818)
- 4-fluoroamphetamine inhibits the reaction [SLC6A3 protein results in increased import of Biogenic Monoamines analog] (PMID 28506818)
- 4-methoxymethamphetamine inhibits the reaction [SLC6A3 protein results in increased import of Biogenic Monoamines analog] (PMID 28506818)
- 5-(2-aminopropyl)benzofuran inhibits the reaction [SLC6A3 protein results in increased import of Biogenic Monoamines analog] (PMID 28506818)
- Amphetamine inhibits the reaction [SLC6A3 protein results in increased import of Biogenic Monoamines analog] (PMID 28506818)
- Cocaine inhibits the reaction [SLC6A3 protein results in increased import of Biogenic Monoamines analog] (PMID 28506818)
- Fluoxetine inhibits the reaction [SLC6A3 protein results in increased import of Biogenic Monoamines analog] (PMID 28506818)
- N-Methyl-3,4-methylenedioxyamphetamine inhibits the reaction [SLC6A3 protein results in increased import of Biogenic Monoamines analog] (PMID 28506818)
- SLC6A3 protein results in increased import of Biogenic Monoamines analog (PMID 28506818)
- 1-phenyl-2-(1-pyrrolidinyl)-1-pentanone inhibits the reaction [SLC6A4 protein results in increased import of Biogenic Monoamines analog] (PMID 28506818)
- 2-(3-methoxyphenyl)-2-(ethylamino)cyclohexanone inhibits the reaction [SLC6A4 protein results in increased import of Biogenic Monoamines analog] (PMID 28506818)
- 2-(4-bromo-2,5-dimethoxyphenyl)ethylamine inhibits the reaction [SLC6A4 protein results in increased import of Biogenic Monoamines analog] (PMID 28506818)
- 2-(4-bromo-2,5-dimethoxyphenyl)-N-((2-methoxyphenyl)methyl)ethanamine inhibits the reaction [SLC6A4 protein results in increased import of Biogenic Monoamines analog] (PMID 28506818)
- 2-(4-iodo-2,5-dimethoxyphenyl)-N-(2-methoxybenzyl)ethanamine inhibits the reaction [SLC6A4 protein results in increased import of Biogenic Monoamines analog] (PMID 28506818)
- 4-fluoroamphetamine inhibits the reaction [SLC6A4 protein results in increased import of Biogenic Monoamines analog] (PMID 28506818)
- 4-methoxymethamphetamine inhibits the reaction [SLC6A4 protein results in increased import of Biogenic Monoamines analog] (PMID 28506818)
- 5-(2-aminopropyl)benzofuran inhibits the reaction [SLC6A4 protein results in increased import of Biogenic Monoamines analog] (PMID 28506818)
- Amphetamine inhibits the reaction [SLC6A4 protein results in increased import of Biogenic Monoamines analog] (PMID 28506818)
- Cocaine inhibits the reaction [SLC6A4 protein results in increased import of Biogenic Monoamines analog] (PMID 28506818)
- Fluoxetine inhibits the reaction [SLC6A4 protein results in increased import of Biogenic Monoamines analog] (PMID 28506818)
- N-Methyl-3,4-methylenedioxyamphetamine inhibits the reaction [SLC6A4 protein results in increased import of Biogenic Monoamines analog] (PMID 28506818)
- SLC6A4 protein results in increased import of Biogenic Monoamines analog (PMID 28506818)
